Pathway: protein lipoylation via endogenous pathway
Organism: Xylella fastidiosa (strain Temecula1 / ATCC 700964)

Class: Protein modification

Sub-pathway: protein N(6)-(lipoyl)lysine from octanoyl-[acyl-carrier-protein]
Step 1 of 2: Octanoyltransferase, gene lipB (PD_0531), UniProt Q87DZ8, EC 2.3.1.181
  octanoyl-[ACP] + L-lysyl-[protein] = N(6)-octanoyl-L-lysyl-[protein] + holo-[ACP] + H(+) [RHEA:17665]
  Location: Cytoplasm
  Function: Catalyzes the transfer of endogenously produced octanoic acid from octanoyl-acyl-carrier-protein onto the lipoyl domains of lipoate-dependent enzymes. Lipoyl-ACP can also act as a substrate although octanoyl-ACP is likely to be the physiological substrate.
  Evidence for the pathway: by sequence model
Step 2 of 2: Lipoyl synthase, gene lipA (PD_0530), UniProt Q87DZ9, EC 2.8.1.8
  [[Fe-S] cluster scaffold protein carrying a second [4Fe-4S](2+) cluster] + N(6)-octanoyl-L-lysyl-[protein] + 2 oxidized [2Fe-2S]-[ferredoxin] + 2 S-adenosyl-L-methionine + 4 H(+) = [[Fe-S] cluster scaffold protein] + N(6)-[(R)-dihydrolipoyl]-L-lysyl-[protein] + 4 Fe(3+) + 2 hydrogen sulfide + 2 5'-deoxyadenosine + 2 L-methionine + 2 reduced [2Fe-2S]-[ferredoxin] [RHEA:16585]
  Cofactors: [4Fe-4S] cluster
  Location: Cytoplasm
  Function: Catalyzes the radical-mediated insertion of two sulfur atoms into the C-6 and C-8 positions of the octanoyl moiety bound to the lipoyl domains of lipoate-dependent enzymes, thereby converting the octanoylated domains into lipoylated derivatives.
  Evidence for the pathway: by sequence model
